Cleaved-Type-IV-Prepillins (cpd26741) in ModelSEED biochemistry

formula C9H11NOR, charge 1; SMILES *C(=O)[C@@H]([NH3+])Cc1ccccc1

Synonyms: an N-terminal L-phenylalanyl-[protein]; an N-terminal L-phenylalanyl-[type IV prepilin]; an N-terminal [protein]-L-phenylalanine

MetaCyc Cleaved-Type-IV-Prepillins, N-terminal-L-phenylalanine

Formed in:
- type-IV-prepillin <=> Cleaved-Type-IV-Prepillins + Peptides (rxn18140, EC 3.4.23.43)
- H2O + type-IV-prepillin <=> Cleaved-Type-IV-Prepillins + Peptides-holder (rxn48305, EC 3.4.23.43)
- H2O + type-IV-prepillin <=> Cleaved-Type-IV-Prepillins + Peptide-C-terminal-Glycines (rxn60273)
Consumed in:
- S-Adenosyl-L-methionine + Cleaved-Type-IV-Prepillins <=> S-Adenosyl-homocysteine + H+ + an N-terminal N-methyl-L-phenylalanyl-[type IV prepilin] (rxn59058)